YdeO regulon
Escherichia coli K-12 MG1655, RegulonDB 14.5

YdeO belongs to the AraC/XylS family of transcriptional regulators and shows more similarity to YhiW, AppY, AdiY, and GadX than the other AraC/XylS regulators . The members of this family exhibit two domains, an amino-terminal domain involved in coinducer recognition and dimerization and a carboxy-terminal domain that contains a potential helix-turn-helix DNA-binding motif . YdeO activates genes involved in the cellular response to acid resistance . This protein, together with the proteins HNS, EvgA, and GadE, pertains to a specific regulatory circuit that is functional in exponential-phase cells growing in minimal medium . Several of the genes directly regulated by YdeO are also directly regulated by GadX . The YdeO regulon has been determined .

Encoded by: ydeO
Also called: YdeO
Active forms: YdeO
Regulator type: transcription factor
Targets: 24 genes (21 activated, 3 repressed, 0 both)
Site symmetry: inverted-repeat
Sequences: binding site in capitals, flanks in lower case

Regulated transcription units and genes:
- gadEF (promoter gadEp3, sigma70): gadE, DNA-binding transcriptional activator GadE; gadF, small regulatory RNA GadF
    activator, site caaattagccATTTCAAACATTATCATGGCTGATATtttccgtagt at -41.0 from the transcription start; strong evidence (inferred by a human based on computational evidence; binding of purified proteins; gene expression analysis). PMID 19220752, 25375160
- safA-ydeO (promoter safAp, sigma70): safA, two-component system connector SafA; ydeO, DNA-binding transcriptional dual regulator YdeO
    repressor; weak evidence (gene expression analysis). PMID 20603130
- gadW (promoter gadWp1): gadW, DNA-binding transcriptional dual regulator GadW
    activator, site gtctggcatcATTTCATTAGTATACTGAAATtgaaataatc at -13.0 from the transcription start; strong evidence (inferred by a human based on computational evidence; binding of purified proteins; gene expression analysis). PMID 25375160
- hyaABCDEF (promoter hyaAp, sigma70): hyaA, hydrogenase 1 small subunit; hyaB, hydrogenase 1 large subunit; hyaC, hydrogenase 1 cytochrome b subunit; hyaD, putative hydrogenase 1 maturation protease HyaD; hyaE, putative HyaA chaperone; hyaF, protein HyaF
    activator, site aaataggtccATTTTTATCGCTAAAAGATAAATccacacagtt at -61.0 from the transcription start; strong evidence (inferred by a human based on computational evidence; binding of purified proteins; gene expression analysis). PMID 25375160
- appCBA-yccB (promoter appCp, sigma70): appC, cytochrome bd-II subunit 1; appB, cytochrome bd-II subunit 2; appX, cytochrome bd-II accessory subunit AppX; appA, periplasmic phosphoanhydride phosphatase/multiple inositol-polyphosphate phosphatase
    activator, site tggtcgtagaGTTTCAGGATAAAGAGGGAGATctaccattat at -27.5 from the transcription start; strong evidence (inferred by a human based on computational evidence; binding of purified proteins; gene expression analysis). PMID 25375160
- yiiS-uspD (promoter yiiSp, sigma24): yiiS, DUF406 domain-containing protein YiiS; uspD, universal stress protein D
    activator, site cgggattgttATTTCCACGATGCAAATGACAATACCCGGAAAAtccttctgaa at -55.0 from the transcription start; strong evidence (inferred by a human based on computational evidence; binding of purified proteins; gene expression analysis). PMID 25375160
- slp-dctR (promoter slpp, sigma70): slp, starvation lipoprotein; dctR, putative DNA-binding transcriptional regulator DctR
    activator, site actatcaggcATATCACCTCAGAATCAGATGAAAActataaagaa at -40.0 from the transcription start; strong evidence (inferred by a human based on computational evidence; binding of purified proteins; gene expression analysis). PMID 25375160
- nhaR: nhaR, DNA-binding transcriptional activator NhaR
    activator, site tgacattgctTTTGCACTTGGTGTACTGGCGCTGTTGGGAAGTcgtgttccgt at -804.5 from the first gene; strong evidence (a person inferred or reviewed a computer inference of sequence function based on similarity to a consensus sequence.; binding of purified proteins; gene expression analysis). PMID 25375160
- hyaABCDEF (promoter hyaAp2, sigma38): hyaA, hydrogenase 1 small subunit; hyaB, hydrogenase 1 large subunit; hyaC, hydrogenase 1 cytochrome b subunit; hyaD, putative hydrogenase 1 maturation protease HyaD; hyaE, putative HyaA chaperone; hyaF, protein HyaF
    activator, site aaataggtccATTTTTATCGCTAAAAGATAAATccacacagtt at -61.0 from the transcription start; strong evidence (inferred by a human based on computational evidence; binding of purified proteins; gene expression analysis). PMID 25375160
- appCBA-yccB (promoter appCp2, sigma38): appC, cytochrome bd-II subunit 1; appB, cytochrome bd-II subunit 2; appX, cytochrome bd-II accessory subunit AppX; appA, periplasmic phosphoanhydride phosphatase/multiple inositol-polyphosphate phosphatase
    activator, site tggtcgtagaGTTTCAGGATAAAGAGGGAGATctaccattat at -27.5 from the transcription start; strong evidence (inferred by a human based on computational evidence; binding of purified proteins; gene expression analysis). PMID 25375160
- gadB: gadB, glutamate decarboxylase B
    activator; unrated evidence (luciferase reporter gene assay evidence). PMID 37909716
- adiA: adiA, arginine decarboxylase, degradative
    repressor; unrated evidence (luciferase reporter gene assay evidence). PMID 37909716
- gadEF-mdtEF (promoter gadEp2, sigma38): gadE, DNA-binding transcriptional activator GadE; gadF, small regulatory RNA GadF; mdtE, multidrug efflux pump membrane fusion protein MdtE; mdtF, multidrug efflux pump RND permease MdtF
    activator; strong evidence (binding of purified proteins; gene expression analysis). PMID 15489450
